Ortholog: arginase
KEGG ortholog K01476
Symbol: rocF, arg
EC: 3.5.3.1

## Reactions catalysed
* L-Arginine + H2O <=> L-Ornithine + Urea (R00551)

## Pathways
* Arginine biosynthesis (map00220)
* Arginine and proline metabolism (map00330)
* Metabolic pathways (map01100)
* Biosynthesis of secondary metabolites (map01110)
* Biosynthesis of amino acids (map01230)
* Efferocytosis (map04148)
* Amoebiasis (map05146)

## Modules
* Urea cycle (M00029)
* Polyamine biosynthesis, arginine => ornithine => putrescine (M00134)

## Diseases
* Hyperargininemia (H00186)
* Primary hyperammonemia (Urea cycle disorders) (H01398)

## Functional classification
* Enzymes > 3. Hydrolases > 3.5  Acting on carbon-nitrogen bonds, other than peptide bonds > 3.5.3  In linear amidines > 3.5.3.1  arginase

## Genes in model organisms
* Homo sapiens (human): ARG1, ARG2
* Mus musculus (house mouse): Arg1, Arg2
* Drosophila melanogaster (fruit fly): arg
* Saccharomyces cerevisiae (budding yeast): CAR1
* Arabidopsis thaliana (thale cress): ARGAH2, ARGAH1
* Bacillus subtilis subsp. subtilis 168: argI
* Rattus norvegicus (rat): Arg2, Arg1
* Danio rerio (zebrafish): arg2, arg1
* Schizosaccharomyces pombe (fission yeast): car1, aru1
* Oryza sativa japonica (Japanese rice): ARG1

## Cross-references
* COG: COG0010
* GO: 0004053

## References
* Gardan R et al. Expression of the rocDEF operon involved in arginine catabolism in Bacillus subtilis. J Mol Biol 249:843-56 (1995) PMID:7540694
